AMP biosynthesis via salvage pathway in Acetivibrio thermocellus (strain ATCC 27405 / DSM 1237 / JCM 9322 / NBRC 103400 / NCIMB 10682 / NRRL B-4536 / VPI 7372) (Clostridium thermocellum)

Class: Purine metabolism

Sub-pathway: AMP from ADP
Step 1 of 1: Adenylate kinase, gene adk (Cthe_2924), UniProt A3DJJ3, EC 2.7.4.3
  AMP + ATP = 2 ADP [RHEA:12973]
  Location: Cytoplasm
  Function: Catalyzes the reversible transfer of the terminal phosphate group between ATP and AMP. Plays an important role in cellular energy homeostasis and in adenine nucleotide metabolism.
  Evidence for the pathway: by sequence model

Sub-pathway: AMP from adenine
Step 1 of 1: Adenine phosphoribosyltransferase, gene apt (Cthe_1345), UniProt A3DF48, EC 2.4.2.7
  AMP + diphosphate = 5-phospho-alpha-D-ribose 1-diphosphate + adenine [RHEA:16609]
  Location: Cytoplasm
  Function: Catalyzes a salvage reaction resulting in the formation of AMP, that is energically less costly than de novo synthesis.
  Evidence for the pathway: by sequence model
